Left side:
- 7-cyano-7-carbaguanosine(15) in tRNA: GENERIC:10371; reactive part 7-cyano-7-carbaguanine 5'-phosphate residue (CHEBI:82850, position 15)
- L-lysine [L-lysinium(1+)]: CHEBI:32551; formula C6H15N2O2, charge 1; SMILES [NH3+]CCCC[C@H]([NH3+])C(=O)[O-]
Right side:
- 7-N-[(5S)-5-amino-5-carboxypentyl]formamidino-7-deazaguanosine(15) in tRNA: GENERIC:16288; reactive part 7-N-[(5S)-5-amino-5-carboxypentyl]formamidino-7-deazaguanosine 5'-monophosphate residue (CHEBI:145542, position 15)
Reaction SMILES (left to right): *O[C@H]1[C@@H](O)[C@H](N2C=C(C#N)C3=C2N=C(N)NC3=O)O[C@@H]1COP(*)(=O)[O-].[NH3+]CCCC[C@H]([NH3+])C(=O)[O-]>>*O[C@H]1[C@@H](O)[C@H](N2C=C(C(=[NH2+])NCCCC[C@H]([NH3+])C(=O)[O-])C3=C2N=C(N)NC3=O)O[C@@H]1COP(*)(=O)[O-]
Status: approved, chemically balanced.

Enzymes curated in Swiss-Prot (3 proteins, 3 organisms):
- Methanosarcina acetivorans (strain ATCC 35395 / DSM 2834 / JCM 12185 / C2A): arcS, Archaeosine synthase subunit alpha (Q8TH90; physiological direction left-to-right; experimental; PMID:31740832)
- Thermococcus kodakarensis (strain ATCC BAA-918 / JCM 12380 / KOD1) (Pyrococcus kodakaraensis (strain KOD1)): arcS, Archaeosine synthase subunit alpha (Q5JHG7; physiological direction left-to-right; experimental; PMID:31740832)
- Thermoplasma acidophilum (strain ATCC 25905 / DSM 1728 / JCM 9062 / NBRC 15155 / AMRC-C165): arcS, Archaeosine synthase subunit alpha (Q9HJP3; physiological direction left-to-right; experimental; PMID:31740832)

Literature: PMID:31740832

These participants make up RHEA:63216: 7-cyano-7-carbaguanosine(15) in tRNA + L-lysine = 7-N-[(5S)-5-amino-5-carboxypentyl]formamidino-7-deazaguanosine(15) in tRNA
Cross-references: MetaCyc RXN-25814
